# MAPK (PW123976)

Organism: Homo sapiens
Category: Signaling

## Summary
Mitogen-activated protein kinases (MAPKs) are serine/threonine kinases that mediate intracellular signaling associated with a variety of cellular activities including cell proliferation, differentiation, survival, death, and transformation [1, 2]. The three main members that integrate the MAPK family in mammalian cells are stress-activated protein kinase c-Jun NH2-terminal kinase (JNK), stress-activated protein kinase 2 (SAPK2, p38), and the extracellular signal-regulated protein kinases (ERK1/2, p44/p42). ERK has a threonine-glutamic acid-tyrosine (Thr-Glu-Tyr) motif [79, 80] that plays a central role in stimulation of cell proliferation [81, 82]. The biological consequences of phosphorylation of ERK substrates include increased proliferation, differentiation, survival [83], angiogenesis [84], motility [85], and invasiveness [86]. The ERK pathway is triggered mainly by mitogens and cytokines (Figure 1), acting through receptor tyrosine kinases, G-protein-coupled receptors, and nonnuclear activated steroid hormone receptors [4, 65]. Most of the signals activating the ERK pathway are initiated through receptor-mediated activation of Ras [4] by stimulating the exchange of GDP bound to Ras for GTP [91]. Then, Ras phosphorylates Raf-1. Then, a MAPK cascade is initiated in which Raf-1 sequentially phosphorylates MEK1/2 and ERK1/2. Later, ERK1/2 translocate to the nucleus in a process that culminates in modulation of gene transcription through the activation of several transcription factors such as Ets-1 [4], ATF-2, c-Fos, c-Myc, Elk-1 [92], or NF-κB [29] (Figure 1). At the same time, ERK1/2 can also phosphorylate cytoplasmic and nuclear kinases, such as MNK1, MNK2, MPKAP-2, RSK, or MSK1 [90]. TGF-β and EGF are growth factors that can induce tumor progression by means of the ERK pathway [93–96]. Several studies showed that these factors are overexpressed in prostate cancer in comparison with normal tissue [95–98]. In different tumor cells, expression of some EGF family members such as EGF or TGF-α is associated with poor patient prognosis or resistance to chemotherapeutics [94–99]. IGF-1 and EGF stimulate intracellular signaling pathways converging at the level of ERK2 [100], which is a key kinase mediator of growth-factor-induced mitogenesis in prostate cancer cells [101]. The two major substrates of the IGF-1 receptor, insulin receptor substrate-1 [102] and Shc, are known to contribute to IGF-1-induced activation of ERK [103]. The ERK signaling pathway plays a role in several steps of tumor development [14]. In fact, some components of the Raf-MEK-ERK pathway are activated in solid tumors (such as prostate or breast cancer) and hematological malignances [104–106]. In approximately 30% of human breast cancers, mutations are found in the ERK1/2 MAPK pathway [65]. ERK1/2 and downstream ERK1/2 targets are hyperphosphorylated in a large subset of mammary tumors [107]. Mutations of K-Ras appear frequently in many cancers including those of the lung and colon [108]. Mutations in the B-Raf gene are responsible for 66% of malignant melanomas [109]. Increased expressions of Raf pathway has been associated with advanced prostate cancer, hormonal independence, metastasis, and a poor prognosis [110]. Moreover, prostate cancer cell lines isolated from patients with advanced cancer (LNCaP, PC3, DU145) expressed low levels of active Raf kinase inhibitors [105]. TNF-α acts as an ERK activator in some cases related to inflammation and cell proliferation. In this way, Ricote et al. [11] showed that ERK phosphorylation was notably increased by TNF-α in a dose-dependent manner in LNCaP cells. In prostate cancer, presence of Raf-1 and MEK1 in conjunction with elevated ERK1 and ERK2, and their phosphorylated forms, suggests that stimulation of cell proliferation could be triggered by IL-6 via the ERK pathway [104]. In fact, IL-6 expression increased in prostate cancer in comparison with normal tissue [104, 111]. Moreover, LNCaP cells which produce IL-6 show increased proliferation, at least in part, due to ERK activation [112]. Recently, a phase I clinical trial has revealed the ability of an anti-IL-6 antibody (siltuximab) to inhibit ERK1/2 phosphorylation in prostate tumors [113].

## Proteins
5'-nucleotidase (NT5E, P21589); Large neutral amino acids transporter small subunit 1 (SLC7A5, Q01650); Transcription factor E2F1 (E2F1, Q01094)

## Genes in the diagram
MTOR, RPTOR

## References
PMID 10